amiD, 1,6-anhydro-N-acetylmuramyl-L-alanine amidase, Zn-dependent; OM lipoprotein (Escherichia coli K-12)
============================================================

Lipid-related gene in the LIPID MAPS Proteome Database (LMP007637). Gene ID 945494. UniProt P75820.

Synonyms: ECK0858; JW0851; ybjR
Summary: AmiD also cleaves N-acetylmuramyl-L-alanine bonds in murein and muropeptides (Uehara, 2007). [More information is available at EcoGene: EG13687]. AmiD is an 1,6-anhydro-N-acetylmuramic acid (anhMurNAc)-L-alanine amidase responsible for cleaving the bond between muramic acid and L-alanine within murein, muropeptides, and anhydro-muropeptides. [More information is available at EcoCyc: G6452].
Catalytic Activity: Hydrolyzes the link between N-acetylmuramoyl residues and L-amino acid residues in certain cell-wall glycopeptides.
Cofactor: Name=Zn(2+); Xref=ChEBI:CHEBI:29105; Evidence={ECO:0000269 PubMed:20036252}; Note=Binds 1 zinc ion per subunit. {ECO:0000269 PubMed:20036252};
Similarity: Belongs to the N-acetylmuramoyl-L-alanine amidase 2 family. {ECO:0000305}.
Subcellular Location: Cell outer membrane {ECO:0000305}; Lipid- anchor {ECO:0000305}.
BioCyc pathways: anhydromuropeptides recycling
GO function: N-acetyl-anhydromuramoyl-L-alanine amidase activity (IDA); N-acetylmuramoyl-L-alanine amidase activity (IDA); zinc ion binding (IDA)
GO process: cell wall organization (IEA); peptidoglycan catabolic process (IDA)
GO component: cell outer membrane (IEA); outer membrane (IDA)